Gluconeogenesis in Burkholderia ambifaria (strain ATCC BAA-244 / DSM 16087 / CCUG 44356 / LMG 19182 / AMMD) (Burkholderia cepacia (strain AMMD))

Class: Carbohydrate biosynthesis

Member: Fructose-1,6-bisphosphatase class 1, gene fbp (Bamb_0877), UniProt Q0BHD7, EC 3.1.3.11
  beta-D-fructose 1,6-bisphosphate + H2O = beta-D-fructose 6-phosphate + phosphate [RHEA:11064]
  Cofactors: Mg(2+)
  Location: Cytoplasm
  Evidence for the pathway: by sequence model
